Reaction: cdc2k-P + cyclin <-> p-cyclin_cdc2-p (SABIO-RK)

Opisthokonta: enzyme, cdc2 (P04551). Source: Modeling the cell division cycle: cdc2 and cyclin interactions (PMID 1831270).
  cyclin + cdc2k-P => p-cyclin_cdc2-p